MNXR121038: reaction in the MetaNetX namespace

Reaction: tert-butyl formate (MNXM165169) + H2O (WATER) = H(+) (MNXM1) + tert-butanol (MNXM22008) + formate (MNXM39)
Mass and charge balanced.
Compounds:
- tert-butyl formate (MNXM165169; metacycM:CPD-19044), C5H10O2, charge 0, SMILES CC(C)(C)OC=O
- H2O (WATER; mnx:WATER), H2O, charge 0, SMILES [H]O[H]
- H(+) (MNXM1; mnx:PROTON), H, charge 1, SMILES [H+]
- tert-butanol (MNXM22008; chebi:45895), C4H10O, charge 0, SMILES CC(C)(C)O
- formate (MNXM39; chebi:15740), CHO2, charge -1, SMILES [H]C(=O)[O-]
EC numbers: 3.7.1

The same reaction in each source database:
- MetaCyc RXN-17615: tert-butyl formate + H2O => tert-butyl alcohol + formate + H+
- ModelSEED rxn44433: H2O + tert-butyl formate = Formate + H+ + 2-methyl-2-propanol
